L-tryptophan degradation via kynurenine pathway in Bradyrhizobium sp. (strain ORS 278)

Class: Amino-acid degradation

Sub-pathway: L-kynurenine from L-tryptophan
Step 1 of 2: Tryptophan 2,3-dioxygenase, gene kynA (BRADO1529), UniProt A4YND6, EC 1.13.11.11
  L-tryptophan + O2 = N-formyl-L-kynurenine [RHEA:24536]
  Cofactors: heme
  Function: Heme-dependent dioxygenase that catalyzes the oxidative cleavage of the L-tryptophan (L-Trp) pyrrole ring and converts L-tryptophan to N-formyl-L-kynurenine. Catalyzes the oxidative cleavage of the indole moiety.
  Evidence for the pathway: by sequence model
